Theobromine
Mus musculus, Comparative Toxicogenomics Database, MeSH D013805

Effects on cell and tissue processes:
- [furan affects xenobiotic metabolic process] which results in decreased abundance of Theobromine, in Liver (PMID 32251705)
- rhodioloside inhibits the reaction [[furan affects xenobiotic metabolic process] which results in decreased abundance of Theobromine], in Liver (PMID 32251705)
